EC 2.1.4.1: glycine amidinotransferase (BRENDA) (part 1 of 2)
Reaction: L-arginine + glycine = L-ornithine + Guanidinoacetate
Class: Transferases > Transferring one-carbon groups > Amidinotransferases
Synonyms: AGAT, arginine-glycine amidinotransferase, arginine-glycine transamidinase, arginine:glycine amidinotransferase, CyrA, EC 2.6.2.1, GAT, GATM, glycine amidinotransferase, glycine aminotransferase, glycine transamidinase, L-arginine:glycine amidinotransferase
BRENDA pathways: glycine metabolism
KEGG pathways: Arginine and proline metabolism; Glycine, serine and threonine metabolism; Taurine and hypotaurine metabolism
MetaCyc pathways: creatine biosynthesis; cylindrospermopsin biosynthesis; guadinomine B biosynthesis

Walker, J.B. Biosynthesis of arginine from canavanine and ornithine in kidney (1956), J. Biol. Chem., 218, 549-556.
Organisms: no activity in Leuconostoc mesenteroides, Sus scrofa
Protein: pig, porcine, hog [Sus scrofa]
Natural substrates and products: L-arginine + glycine <=> L-ornithine + guanidinoacetate [Sus scrofa]; L-ornithine + guanidinoacetate <=> L-arginine + glycine [Sus scrofa]
Substrates and products: canavanine + glycine <=> guanidinoacetate + canaline [Sus scrofa]; canavanine + ornithine <=> arginine + canaline [Sus scrofa]; lysine will not substitute for ornithine [Sus scrofa]
Source tissue: kidney [Sus scrofa]
pH optimum: 7.2 [Sus scrofa]
pH range: 6.2-8.2 [Sus scrofa]
Thermal stability: 100 °C (inactivation by incubation for 5 min) [Sus scrofa]

Walker, J.B. Studies on the mechanism of action of kidney transamidinase (1957), J. Biol. Chem., 224, 57-66.
Organisms: Rattus norvegicus, Sus scrofa
Protein: rat [Rattus norvegicus]; pig, porcine, hog [Sus scrofa]
Natural substrates and products: L-arginine + glycine <=> L-ornithine + guanidinoacetate [Rattus norvegicus, Sus scrofa]; L-ornithine + guanidinoacetate <=> L-arginine + glycine [Sus scrofa]
Substrates and products: arginine + hydroxylamine -> ornithine + hydroxyguanidine [Rattus norvegicus, Sus scrofa]; arginine + ornithine -> ornithine + arginine [Rattus norvegicus, Sus scrofa]; canavanine + canaline -> canaline + canavanine [Rattus norvegicus, Sus scrofa]; canavanine + glycine <=> guanidinoacetate + canaline [Rattus norvegicus, Sus scrofa]; canavanine + hydroxylamine -> canaline + hydroxyguanidine [Rattus norvegicus, Sus scrofa]; canavanine + ornithine <=> arginine + canaline [Rattus norvegicus, Sus scrofa]; glycine + guanidinoacetate <=> guanidinoacetate + glycine [Rattus norvegicus, Sus scrofa]; guanidinoacetate + canaline -> glycine + canavanine [Rattus norvegicus, Sus scrofa]; guanidinoacetate + hydroxylamine -> hydroxyguanidine + glycine [Rattus norvegicus, Sus scrofa]; guanidinoacetate + ornithine -> glycine + arginine [Rattus norvegicus, Sus scrofa]
Activators (+): cysteine (relative activity 103%) [Rattus norvegicus, Sus scrofa]; thiolhistidine (relative activity 102%) [Rattus norvegicus, Sus scrofa]; Thiourea (relative activity 104%) [Rattus norvegicus, Sus scrofa]
Inhibitors (-): 2-thio-6-aminouracil (plus ferricyanide, strong inhibition) [Rattus norvegicus, Sus scrofa]; 2-thio-6-oxopurine (plus ferricyanide, strong inhibition) [Rattus norvegicus, Sus scrofa]; 2-Thiouracil (plus ferricyanide, strong inhibition) [Rattus norvegicus, Sus scrofa]; 2-thiouracil-5-carboxylic acid (plus ferricyanide, strong inhibition) [Rattus norvegicus, Sus scrofa]; Cu2+ [Rattus norvegicus, Sus scrofa]; dithiobiuret (plus ferricyanide, strong inhibition) [Rattus norvegicus, Sus scrofa]; ornithine (above 1 mg per ml guanidinoacetate-ornithine transamidination is inhibited) [Rattus norvegicus, Sus scrofa]; p-chloromercuribenzoate [Rattus norvegicus, Sus scrofa]; thiolhistidine (plus ferricyanide, strong inhibition) [Rattus norvegicus, Sus scrofa]
Source tissue: kidney [Sus scrofa]

Conconi, F.; Grazi, E. Transamidinase in hog kidney. I. Purification and properties (1965), J. Biol. Chem., 240, 2461-2463.
Organisms: Sus scrofa
Protein: pig, porcine, hog
Natural substrates and products: L-arginine + glycine <=> L-ornithine + guanidinoacetate; L-ornithine + guanidinoacetate <=> L-arginine + glycine
Substrates and products: canavanine + ornithine <=> arginine + canaline; guanidinoacetate + hydroxylamine -> hydroxyguanidine + glycine; guanidinoacetate + ornithine -> glycine + arginine; homoarginine + glycine <=> homoornithine + guanidinoacetate; possible amidino group acceptors gamma-aminobutyric acid, beta-alanine, hydroxylamine
Specific activity: 1.25 µmol/min/mg
Source tissue: kidney
Molecular weight: 100000 Da (sucrose density gradient sedimentation)
pH optimum: 7.4
pH range: 6-9

Grazi, E.; Conconi, F.; Vigi, V. Transamidinase in hog kidney. II. Isolation of a stable enzyme-amidine complex (1965), J. Biol. Chem., 240, 2465-2467.
Organisms: Sus scrofa
Protein: pig, porcine, hog
Natural substrates and products: L-arginine + glycine <=> L-ornithine + guanidinoacetate; L-ornithine + guanidinoacetate <=> L-arginine + glycine
Substrates and products: canavanine + ornithine <=> arginine + canaline
Specific activity: specific activity 3400 cpm per mg of protein
Source tissue: kidney

Walker, J.B. Amidinotranferases (1973), The Enzymes, 3rd Ed. (Boyer, P. D. , ed. ), 9, 497-509.
Organisms: Bos taurus, Canavalia ensiformis, Gallus gallus, Homo sapiens, Lacerta sp., Rana sp., Rattus norvegicus, Sus scrofa
Protein: cow [Bos taurus]; Jack bean [Canavalia ensiformis]; chicken [Gallus gallus]; human [Homo sapiens]; lizard [Lacerta sp.]; frog [Rana sp.]; pig, porcine, hog [Sus scrofa]
Natural substrates and products: L-arginine + glycine <=> L-ornithine + guanidinoacetate [Gallus gallus, Homo sapiens, Rattus norvegicus, Sus scrofa, Bos taurus, Canavalia ensiformis, Rana sp., Lacerta sp.]; L-ornithine + guanidinoacetate <=> L-arginine + glycine [Gallus gallus, Sus scrofa]
Substrates and products: arginine + 3-aminopropionic acid -> 3-guanidinopropionic acid + ornithine [Homo sapiens, Rattus norvegicus]; arginine + 4-aminobutyric acid -> 4-guanidinobutyric acid + ornithine [Homo sapiens, Rattus norvegicus]; canavanine + glycine <=> guanidinoacetate + canaline [Homo sapiens, Rattus norvegicus, Sus scrofa]; canavanine + ornithine <=> arginine + canaline [Gallus gallus, Homo sapiens, Rattus norvegicus, Sus scrofa, Bos taurus, Canavalia ensiformis, Rana sp., Lacerta sp.]; guanidinoacetate + ornithine -> glycine + arginine [Rattus norvegicus, Sus scrofa]; L-norvaline + glycine -> ? [Homo sapiens]
Inhibitors (-): 5,5'-dithiobis-2-nitrobenzoate [Sus scrofa]; CO2 (in presence of amidino group donor) [Homo sapiens, Rattus norvegicus, Sus scrofa]; L-norvaline (good competitive inhibitor) [Bos taurus, Gallus gallus, Lacerta sp., Rana sp., Rattus norvegicus, Sus scrofa]
Source tissue: decidua [Rattus norvegicus]; deciduoma cell [Rattus norvegicus]; embryo [Gallus gallus]; kidney [Gallus gallus, Sus scrofa]; liver [Gallus gallus, Sus scrofa, Bos taurus, Lacerta sp.]; muscle [Sus scrofa]; pancreas [Gallus gallus, Sus scrofa]; seed [Canavalia ensiformis]
Molecular weight: 100000 Da (gel filtration) [Sus scrofa]

Dubach, U.C. Transamidinase (1974), Methods Enzym. Anal. , 3rd Ed. (Bergmeyer, H. U. , ed. ), 1, 740-743.
Organisms: Homo sapiens, Rattus norvegicus, Sus scrofa
Protein: human [Homo sapiens]; rat [Rattus norvegicus]; pig, porcine, hog [Sus scrofa]
Natural substrates and products: L-arginine + glycine <=> L-ornithine + guanidinoacetate [Homo sapiens, Rattus norvegicus, Sus scrofa]; L-ornithine + guanidinoacetate <=> L-arginine + glycine [Sus scrofa]
Substrates and products: canavanine + canaline -> canaline + canavanine [Homo sapiens, Rattus norvegicus, Sus scrofa]; canavanine + glycine <=> guanidinoacetate + canaline [Homo sapiens, Rattus norvegicus, Sus scrofa]; canavanine + ornithine <=> arginine + canaline [Homo sapiens, Rattus norvegicus, Sus scrofa]; guanidinoacetate + hydroxylamine -> hydroxyguanidine + glycine [Homo sapiens, Rattus norvegicus, Sus scrofa]; homoarginine + glycine <=> homoornithine + guanidinoacetate [Homo sapiens, Rattus norvegicus, Sus scrofa]
Inhibitors (-): p-chloromercuribenzoate [Rattus norvegicus, Sus scrofa]
Source tissue: blood [Homo sapiens, Sus scrofa]; brain [Homo sapiens, Rattus norvegicus, Sus scrofa]; erythrocyte [Sus scrofa]; heart [Sus scrofa]; kidney [Sus scrofa]; lung [Sus scrofa]; muscle [Sus scrofa]; pancreas [Sus scrofa]; spleen [Homo sapiens, Rattus norvegicus, Sus scrofa]; testis [Sus scrofa]; thymus [Sus scrofa]
pH optimum: 7-7.5 [Sus scrofa]
Application: medicine (presence of the enzyme in serum or urine may prove useful in development of kidney disease diagnosis, hyperornithinemia, an autosomal recessive disease caused by decreased enzyme activity, enzyme activity is also dimished in thyrotoxicosis and myotonic muscular dystrophy) [Homo sapiens]

McGuire, D.M.; Tormanen, C.D.; Segal, I.S.; Van Pilsum, J.F. The effect of growth hormone and thyroxine on the amount of L-arginine:glycine amidinotransferase in kidneys of hypophysectomized rats (1980), J. Biol. Chem., 255, 1152-1159.
Organisms: Rattus norvegicus, Sus scrofa
Protein: rat [Rattus norvegicus]; pig, porcine, hog [Sus scrofa]
Natural substrates and products: L-arginine + glycine <=> L-ornithine + guanidinoacetate [Rattus norvegicus, Sus scrofa]; L-ornithine + guanidinoacetate <=> L-arginine + glycine [Sus scrofa]
Substrates and products: canavanine + ornithine <=> arginine + canaline [Rattus norvegicus, Sus scrofa]
Inhibitors (-): glycine (inhibits in presence of low amounts of arginine) [Rattus norvegicus]
KM: 1.8 mM for arginine [Sus scrofa]; 2.3 mM for glycine [Sus scrofa]; 2.4 mM for arginine (beta-transamidinase) [Rattus norvegicus]; 2.8 mM for arginine (alpha-transamidinase) [Rattus norvegicus]; 3 mM for glycine (alpha-transamidinase) [Rattus norvegicus]; 3.1 mM for glycine (beta-transamidinase) [Rattus norvegicus]
Specific activity: 0.34 µmol/min/mg [Rattus norvegicus]
Source tissue: kidney [Sus scrofa]; pancreas [Sus scrofa]
Subunits: dimer [Sus scrofa]; dimer (2 * 42000, alpha-transamidinase, SDS-PAGE, 2 * 44000, beta-transamidinase, SDS-PAGE) [Rattus norvegicus]
Molecular weight: 42000 Da (2 * 42000, alpha-transamidinase, SDS-PAGE, 2 * 44000, beta-transamidinase, SDS-PAGE) [Rattus norvegicus]; 44000 Da (2 * 42000, alpha-transamidinase, SDS-PAGE, 2 * 44000, beta-transamidinase, SDS-PAGE) [Rattus norvegicus]; 82600 Da (alpha-transamidinase, sedimentation equilibrium) [Rattus norvegicus]; 83000 Da (gel filtration) [Rattus norvegicus]; 83300 Da (beta-transamidinase, sedimentation equilibrium) [Rattus norvegicus]; 100000 Da [Sus scrofa]
Purification: 2 fractions of enzyme, designated alpha- and beta transamidase individually purified [Rattus norvegicus]

Sipilae, I. Inhibition of arginine-glycine amidinotransferase by ornithine. A possible mechanism for the muscular and chorioretinal atrophies in gyrate atrophy of the choroid and retina with hyperornithinemia (1980), Biochim. Biophys. Acta, 613, 79-84.
Organisms: Gallus gallus, Homo sapiens, Rattus norvegicus, Rattus norvegicus Sprague-Dawley, Sus scrofa
Protein: chicken [Gallus gallus]; human [Homo sapiens]; rat [Rattus norvegicus]; pig, porcine, hog [Sus scrofa]
Natural substrates and products: L-arginine + glycine <=> L-ornithine + guanidinoacetate [Gallus gallus, Homo sapiens, Rattus norvegicus, Sus scrofa, Rattus norvegicus Sprague-Dawley]; L-ornithine + guanidinoacetate <=> L-arginine + glycine [Gallus gallus, Sus scrofa]
Substrates and products: canavanine + ornithine <=> arginine + canaline [Gallus gallus, Homo sapiens, Rattus norvegicus, Sus scrofa, Rattus norvegicus Sprague-Dawley]
Inhibitors (-): ornithine (competitive inhibition) [Homo sapiens, Rattus norvegicus]; ornithine [Sus scrofa]
KM: 2.27 mM for arginine [Sus scrofa]; 9.21 mM for arginine [Rattus norvegicus]
Localisation: mitochondrion [Gallus gallus, Sus scrofa]
Source tissue: brain [Homo sapiens, Rattus norvegicus, Sus scrofa]; fibroblast [Homo sapiens]; kidney [Gallus gallus, Sus scrofa]; liver [Gallus gallus, Sus scrofa]; lymphocyte [Homo sapiens]; muscle [Sus scrofa]; pancreas [Gallus gallus, Sus scrofa]
Storage: -18°C, homogenized tissues stored during 1 month without any loss of enzyme activity [Rattus norvegicus]
Application: medicine (presence of the enzyme in serum or urine may prove useful in development of kidney disease diagnosis, hyperornithinemia, an autosomal recessive disease caused by decreased enzyme activity, enzyme activity is also dimished in thyrotoxicosis and myotonic muscular dystrophy) [Homo sapiens]

Gross, M.D.; Eggen, M.A.; Simon, A.M.; Van Pilsum, J.F. The purification and charcterization of human kidney L-arginine:glycine amidinotransferase (1986), Arch. Biochem. Biophys., 251, 747-755.
Organisms: Homo sapiens, Rattus norvegicus, Sus scrofa
Protein: human [Homo sapiens]; rat [Rattus norvegicus]; pig, porcine, hog [Sus scrofa]
Natural substrates and products: L-arginine + glycine <=> L-ornithine + guanidinoacetate [Homo sapiens, Rattus norvegicus, Sus scrofa]; L-ornithine + guanidinoacetate <=> L-arginine + glycine [Sus scrofa]
Substrates and products: canavanine + ornithine <=> arginine + canaline [Homo sapiens, Rattus norvegicus, Sus scrofa]
KM: 2.3 mM for arginine [Sus scrofa]; 2.4 mM for arginine (beta-transamidinase) [Rattus norvegicus]; 2.5 mM for glycine [Homo sapiens]; 2.5 mM for arginine [Homo sapiens]; 2.8 mM for arginine (alpha-transamidinase) [Rattus norvegicus]; 3 mM for glycine (alpha-transamidinase) [Rattus norvegicus]; 3.1 mM for glycine (beta-transamidinase) [Rattus norvegicus]; 18 mM for glycine [Sus scrofa]
Specific activity: 1.25 µmol/min/mg [Sus scrofa]
Source tissue: brain [Homo sapiens, Rattus norvegicus, Sus scrofa]; kidney [Sus scrofa]; liver [Sus scrofa]; muscle [Sus scrofa]; pancreas [Sus scrofa]; proximal tubule [Homo sapiens, Rattus norvegicus]; spleen [Homo sapiens, Rattus norvegicus, Sus scrofa]
Subunits: dimer [Sus scrofa]; dimer (2 * 44000, SDS-PAGE) [Homo sapiens]; dimer (2 * 42000, alpha-transamidinase, SDS-PAGE, 2 * 44000, beta-transamidinase, SDS-PAGE) [Rattus norvegicus]
Molecular weight: 42000 Da (2 * 42000, alpha-transamidinase, SDS-PAGE, 2 * 44000, beta-transamidinase, SDS-PAGE) [Rattus norvegicus]; 44000 Da (2 * 44000, SDS-PAGE) [Homo sapiens]; 44000 Da (2 * 42000, alpha-transamidinase, SDS-PAGE, 2 * 44000, beta-transamidinase, SDS-PAGE) [Rattus norvegicus]; 82600 Da (alpha-transamidinase, sedimentation equilibrium) [Rattus norvegicus]; 83300 Da (beta-transamidinase, sedimentation equilibrium) [Rattus norvegicus]; 89000 Da (gel filtration, equilibrium sedimentation) [Homo sapiens]; 100000 Da [Sus scrofa]
pH optimum: 7.5 [Sus scrofa]
Application: medicine (presence of the enzyme in serum or urine may prove useful in development of kidney disease diagnosis, hyperornithinemia, an autosomal recessive disease caused by decreased enzyme activity, enzyme activity is also dimished in thyrotoxicosis and myotonic muscular dystrophy) [Homo sapiens]

Gross, M.D.; Simon, A.M.; Jenny, R.J.; Gray, E.D.; McGuire, D.M.; Van Pilsum, J.F. Multiple forms of rat kidney L-arginine:glycine amidinotransferase (1988), J. Nutr., 118, 1403-1409.
Organisms: Rattus norvegicus
Protein: rat
Natural substrates and products: L-arginine + glycine <=> L-ornithine + guanidinoacetate
Substrates and products: canavanine + ornithine <=> arginine + canaline

Raman Rao, S.V.R.; Indira, K. Effects of guanidine hydrochloride on catalytic efficiency of glycine amidinotransferase of rat (1993), Biochem. Mol. Biol. Int., 29, 63-67.
Organisms: Rattus norvegicus, Rattus norvegicus Wistar
Protein: rat [Rattus norvegicus]
Natural substrates and products: L-arginine + glycine <=> L-ornithine + guanidinoacetate [Rattus norvegicus, Rattus norvegicus Wistar]
Substrates and products: canavanine + ornithine <=> arginine + canaline [Rattus norvegicus, Rattus norvegicus Wistar]
Inhibitors (-): guanidine hydrochloride [Rattus norvegicus]
KM: 0.011 mM for ornithine [Rattus norvegicus]
Names used: GAT [Rattus norvegicus]

Guthmiller, P.; Van Pilsum, J.F.; Boen, J.R.; McGuire, D.M. Cloning and sequencing of rat kidney L-arginine:glycine amidinotransferase. Studies on the mechanism of regulation by growth hormone and creatine (1994), J. Biol. Chem., 269, 17556-17560.
Organisms: Homo sapiens, Rattus norvegicus, Sus scrofa
Protein: human [Homo sapiens]; rat [Rattus norvegicus]; pig, porcine, hog [Sus scrofa]
Natural substrates and products: L-arginine + glycine <=> L-ornithine + guanidinoacetate [Homo sapiens, Rattus norvegicus, Sus scrofa]; L-ornithine + guanidinoacetate <=> L-arginine + glycine [Sus scrofa]
Substrates and products: canavanine + ornithine <=> arginine + canaline [Homo sapiens, Rattus norvegicus, Sus scrofa]
Localisation: mitochondrion [Sus scrofa]
Source tissue: brain [Homo sapiens, Rattus norvegicus, Sus scrofa]; kidney [Sus scrofa]; muscle [Sus scrofa]; pancreas [Sus scrofa]; proximal tubule [Homo sapiens, Rattus norvegicus]
Subunits: dimer [Homo sapiens, Sus scrofa]; dimer (2 * 42000, alpha-transamidinase, SDS-PAGE, 2 * 44000, beta-transamidinase, SDS-PAGE) [Rattus norvegicus]
Molecular weight: 42000 Da (2 * 42000, alpha-transamidinase, SDS-PAGE, 2 * 44000, beta-transamidinase, SDS-PAGE) [Rattus norvegicus]; 44000 Da (2 * 42000, alpha-transamidinase, SDS-PAGE, 2 * 44000, beta-transamidinase, SDS-PAGE) [Rattus norvegicus]; 46000 Da (preprotein, size predicted from cDNA) [Rattus norvegicus]; 57000 Da (in vitro synthesized preprotein, SDS-PAGE) [Rattus norvegicus]; 84000 Da [Rattus norvegicus]

Watanabe, Y.; Van Pilsum, J.F.; Yokoi, I.; Mori, A. Synthesis of neuroactive guanidino compounds by rat kidney L-arginine:glycine amidinotransferase (1994), Life Sci., 55, 351-358.
Organisms: Felis domestica, Homo sapiens, Mus musculus, Oryctolagus cuniculus, Rattus norvegicus, Rattus norvegicus Sprague-Dawley
Protein: cat [Felis domestica]; human [Homo sapiens]; mouse [Mus musculus]; rabbit [Oryctolagus cuniculus]; rat [Rattus norvegicus]
Natural substrates and products: L-arginine + glycine <=> L-ornithine + guanidinoacetate [Mus musculus, Homo sapiens, Rattus norvegicus, Oryctolagus cuniculus, Felis domestica]
Substrates and products: arginine + 3-aminopropionic acid -> 3-guanidinopropionic acid + ornithine [Homo sapiens, Rattus norvegicus]; arginine + 4-aminobutyric acid -> 4-guanidinobutyric acid + ornithine [Homo sapiens, Rattus norvegicus, Oryctolagus cuniculus]; arginine + 5-aminovaleric acid -> 5-guanidinovaleric acid + ornithine [Rattus norvegicus]; arginine + ethanolamine -> 2-guanidinoethanol + ornithine [Homo sapiens, Rattus norvegicus, Oryctolagus cuniculus, Rattus norvegicus Sprague-Dawley]; arginine + lysine -> homoarginine + ornithine [Rattus norvegicus]; arginine + taurine -> 2-guanidinoethanesulfonic acid + ornithine [Mus musculus, Rattus norvegicus]; canavanine + glycine <=> guanidinoacetate + canaline [Homo sapiens, Rattus norvegicus, Rattus norvegicus Sprague-Dawley]; canavanine + ornithine <=> arginine + canaline [Mus musculus, Homo sapiens, Rattus norvegicus, Oryctolagus cuniculus, Felis domestica, Rattus norvegicus Sprague-Dawley]; homoarginine + glycine <=> homoornithine + guanidinoacetate [Homo sapiens, Rattus norvegicus, Rattus norvegicus Sprague-Dawley]; L-glutamic acid, L-aspartic acid and histidine are no substrates [Rattus norvegicus, Rattus norvegicus Sprague-Dawley]
KM: 5 mM for glycine (alpha-and beta-transamidinase) [Rattus norvegicus]; 14 mM for arginine [Rattus norvegicus]; 14.3 mM for arginine [Rattus norvegicus]; 23 mM for lysine (alpha-transamidinase) [Rattus norvegicus]; 23.5 mM for lysine (beta-transamidinase) [Rattus norvegicus]; 23.5 mM for 5-Aminovaleric acid (beta-transamidinase) [Rattus norvegicus]; 23.9 mM for 5-Aminovaleric acid (alpha-transamidinase) [Rattus norvegicus]; 24.9 mM for 4-aminobutyric acid (beta-transamidinase) [Rattus norvegicus]; 27.2 mM for 4-aminobutyric acid (alpha-transamidinase) [Rattus norvegicus]; 57.4 mM for 3-aminopropionic acid (alpha-transamidinase) [Rattus norvegicus]; 57.5 mM for 3-aminopropionic acid (beta-transamidinase) [Rattus norvegicus]; 163 mM for ethanolamine [Rattus norvegicus]; 171 mM for ethanolamine (beta-transamidinase) [Rattus norvegicus]; 174 mM for ethanolamine (alpha-transamidinase) [Rattus norvegicus]; 392 mM for taurine (alpha-transamidinase) [Rattus norvegicus]; 450 mM for ethanolamine (beta-transamidinase) [Rattus norvegicus]
Source tissue: brain [Homo sapiens, Rattus norvegicus, Oryctolagus cuniculus, Felis domestica]
pH optimum: 7.4 (synthesis of guanidinoacetic acid) [Rattus norvegicus]; 8.3 (synthesis of 4-guanidinobutyric acid) [Rattus norvegicus]; 8.4 (synthesis of homoarginine) [Rattus norvegicus]; 8.6 (synthesis of 5-guanidinovaleric acid) [Rattus norvegicus]; 9.2 (synthesis of 3-guanidinopropionic acid, 2-guanidinoethanol and 2-guanidinoethanesulfonic acid) [Rattus norvegicus]
Purification: 2 fractions of enzyme, designated alpha- and beta transamidase individually purified [Rattus norvegicus]

Humm, A.; Fritsche, E.; Mann, K.; Goehl, M.; Huber, R. Recombinant expression and isolation of human L-arginine:glycine amidinotransferase and identification of its active-site cysteine residue (1997), Biochem. J., 322, 771-776.
Organisms: Homo sapiens, Rattus norvegicus, Sus scrofa
Protein: GATM (P50440) (human; GATM (P50440): mitochondrial enzyme, DDBJ/EMBL/GenBank database, cDNA sequence; GATM (P50440): cytosolic enzyme, DDBJ/EMBL/GenBank database, cDNA sequence) [Homo sapiens]; Gatm (P50442) (cDNA sequence, EMBL accession number) [Rattus norvegicus]; pig, porcine, hog [Sus scrofa]
Natural substrates and products: L-arginine + glycine <=> L-ornithine + guanidinoacetate [Homo sapiens, Sus scrofa]; L-arginine + glycine <=> L-ornithine + guanidinoacetate (first reaction in the de novo biosynthesis of creatine) [Homo sapiens, Rattus norvegicus]; L-ornithine + guanidinoacetate <=> L-arginine + glycine [Sus scrofa, Homo sapiens, Rattus norvegicus]
Substrates and products: canavanine + ornithine <=> arginine + canaline [Homo sapiens, Sus scrofa, Rattus norvegicus]
Inhibitors (-): Creatine (represses enzyme expression) [Homo sapiens]; HCO3- [Homo sapiens]; Hg2+ [Homo sapiens]; Ni2+ [Homo sapiens]; ornithine [Homo sapiens, Sus scrofa]; Zn2+ [Homo sapiens]
Specific activity: 23.33 µmol/min/mg [Homo sapiens]
Localisation: cytoplasm [Homo sapiens]; cytosol [Homo sapiens]; mitochondrial intermembrane space [Homo sapiens]; mitochondrion [Sus scrofa, Homo sapiens, Rattus norvegicus]
Source tissue: kidney [Sus scrofa, Homo sapiens, Rattus norvegicus]; liver [Sus scrofa, Homo sapiens, Rattus norvegicus]; muscle [Sus scrofa, Homo sapiens, Rattus norvegicus]; neuron [Homo sapiens]; pancreas [Sus scrofa, Homo sapiens, Rattus norvegicus]
Cloning: cDNA, nucleotide sequence determined, cloned and expressed in Escherichia coli BL21(DE3)-pLysS [Homo sapiens]

Humm, A.; Fritsche, E.; Steinbacher, S. Structure and reaction mechanism of L-arginine:glycine amidinotransferase (1997), Biol. Chem., 378, 193-197.
Organisms: Homo sapiens, Rattus norvegicus, Sus scrofa
Protein: human [Homo sapiens]; rat [Rattus norvegicus]; pig, porcine, hog [Sus scrofa]
Natural substrates and products: L-arginine + glycine <=> L-ornithine + guanidinoacetate [Homo sapiens, Rattus norvegicus, Sus scrofa]; L-ornithine + guanidinoacetate <=> L-arginine + glycine [Sus scrofa]
Substrates and products: canavanine + ornithine <=> arginine + canaline [Homo sapiens, Rattus norvegicus, Sus scrofa]
KM: 2.5 mM for arginine [Homo sapiens]
Localisation: mitochondrion [Sus scrofa]
Source tissue: heart [Sus scrofa]; kidney [Sus scrofa]; liver [Sus scrofa]; muscle [Sus scrofa]; pancreas [Sus scrofa]

Humm, A.; Fritsche, E.; Steinbacher, S.; Huber, R. Crystal structure and mechanism of human L-arginine:glycine amidinotransferase: a mitochondrial enzyme involved in creatine biosynthesis (1997), EMBO J., 16, 3373-3385.
Organisms: Homo sapiens, Rattus norvegicus, Sus scrofa
Protein: GATM (P50440) (human; GATM (P50440): mitochondrial enzyme, DDBJ/EMBL/GenBank database, cDNA sequence; GATM (P50440): cytosolic enzyme, DDBJ/EMBL/GenBank database, cDNA sequence) [Homo sapiens]; Gatm (P50442) (rat; Gatm (P50442): cDNA sequence, EMBL accession number) [Rattus norvegicus]; pig, porcine, hog [Sus scrofa]
Natural substrates and products: L-arginine + glycine <=> L-ornithine + guanidinoacetate [Homo sapiens, Rattus norvegicus, Sus scrofa]; L-arginine + glycine <=> L-ornithine + guanidinoacetate (first reaction in the de novo biosynthesis of creatine) [Homo sapiens, Rattus norvegicus]; L-ornithine + guanidinoacetate <=> L-arginine + glycine [Sus scrofa, Homo sapiens, Rattus norvegicus]
Substrates and products: canavanine + ornithine <=> arginine + canaline [Homo sapiens, Rattus norvegicus, Sus scrofa]
Activators (+): thyroxine (induces enzyme expression) [Homo sapiens]
Inhibitors (-): Creatine (represses enzyme expression) [Homo sapiens]; ornithine [Homo sapiens, Rattus norvegicus, Sus scrofa]
Ki: 0.253 mM for ornithine [Homo sapiens, Rattus norvegicus]
Localisation: cytosol [Homo sapiens]; mitochondrial inner membrane [Homo sapiens, Rattus norvegicus]; mitochondrial intermembrane space [Homo sapiens]; mitochondrion [Sus scrofa, Homo sapiens, Rattus norvegicus]
Source tissue: heart [Sus scrofa, Homo sapiens]; muscle [Sus scrofa, Homo sapiens, Rattus norvegicus]; neuron [Homo sapiens]; photoreceptor [Homo sapiens]; semen [Homo sapiens]
Subunits: dimer [Homo sapiens, Rattus norvegicus, Sus scrofa]; monomer [Sus scrofa]
Crystal structure: recombinant human enzyme, bipyramidal, tetragonal crystals, belonging to space group P4(3)2(1)2, lattice constants a = b = 83.6 A, c = 200.4 A and alpha = beta = gamma = 90° [Homo sapiens]
Cloning: cDNA, nucleotide sequence determined, cloned and expressed in Escherichia coli BL21(DE3)-pLysS [Homo sapiens]

Bedekar, A.; Zink, R.M.; Sherman, D.H.; Line, T.V.; Van Pilsum, J.F. The comparative amino acid sequences, substrate specificities and gene or cDNA nucleotide sequences of some prokaryote and eukaryote amidinotransferases: implications for evolution (1998), Comp. Biochem. Physiol. B, 119B, 677-690.
Organisms: Homo sapiens, Lampetra planeri, no activity in Streptomyces sp., Rattus norvegicus, Sus scrofa
Protein: human [Homo sapiens]; lamprey [Lampetra planeri]; rat [Rattus norvegicus]; pig, porcine, hog [Sus scrofa]
Natural substrates and products: L-arginine + glycine <=> L-ornithine + guanidinoacetate [Homo sapiens, Rattus norvegicus, Sus scrofa, Lampetra planeri]; L-ornithine + guanidinoacetate <=> L-arginine + glycine [Sus scrofa]
Substrates and products: canavanine + ornithine <=> arginine + canaline [Homo sapiens, Rattus norvegicus, Sus scrofa, Lampetra planeri]
Source tissue: kidney [Sus scrofa]; pancreas [Sus scrofa]
Cloning: cDNA, nucleotide sequence determined [Rattus norvegicus, Sus scrofa, Lampetra planeri]

Fritsche, E.; Humm, A.; Huber, R. The ligand-induced structural changes of human L-arginine:glycine amidinotransferase. A mutational and crystallographic study (1999), J. Biol. Chem., 274, 3026-3032.
Organisms: Homo sapiens
Protein: human
Natural substrates and products: L-arginine + glycine <=> L-ornithine + guanidinoacetate
Substrates and products: arginine + 3-aminopropionic acid -> 3-guanidinopropionic acid + ornithine; arginine + 4-aminobutyric acid -> 4-guanidinobutyric acid + ornithine; arginine + delta-aminovaleric acid -> delta-guanidinovaleric acid + ornithine; arginine + gamma-aminobutyric acid -> gamma-guanidinobutyric acid + ornithine; canavanine + glycine <=> guanidinoacetate + canaline; canavanine + ornithine <=> arginine + canaline; hydroxyguanidine + glycine -> hydroxylamine + guanidinoacetate; L-alanine + glycine -> ?; L-aminobutyric acid + glycine -> ?; L-norvaline + glycine -> ?; homoarginine, alpha-amino-gamma-guanidinobutyric acid and alpha-amino-beta-guanidinopropionic acid are not substrates
Inhibitors (-): ornithine (competitive inhibition)
Molecular weight: 52000-56000 Da (wild-type enzyme AT, mutant ATdelta11, mutant ATdeltaM302, gel filtration); 89200 Da (mutant ATDELTA11, calculated molecular mass); 90000 Da (mutant ATDELTAM302, sedimentation analysis); 90100 Da (mutant ATDELTA11, sedimentation analysis); 91600 Da (mutant ATDELTAM302, calculated molecular mass); 91800 Da (wild-type enzyme AT, calculated molecular mass)

Zhu, Y.; Evans, M.I. Estrogen modulates the expression of L-arginine:glycine amidinotransferase in chick liver (2001), Mol. Cell. Biochem., 221, 139-145.
Organisms: Gallus gallus, Homo sapiens, Rana sp., Rattus norvegicus, Sus scrofa
Protein: GATM (Q9I9K9) (chicken; white leghorn; GATM (Q9I9K9): cDNA clone, sequence of the chicken AT gene, GenBank) [Gallus gallus]; human [Homo sapiens]; frog [Rana sp.]; rat [Rattus norvegicus]; pig, porcine, hog [Sus scrofa]
Natural substrates and products: L-arginine + glycine <=> L-ornithine + guanidinoacetate [Gallus gallus, Homo sapiens, Rattus norvegicus, Sus scrofa, Rana sp.]; L-ornithine + guanidinoacetate <=> L-arginine + glycine [Gallus gallus, Sus scrofa]
Substrates and products: canavanine + ornithine <=> arginine + canaline [Gallus gallus, Homo sapiens, Rattus norvegicus, Sus scrofa, Rana sp.]
Localisation: cytoplasm [Gallus gallus]; mitochondrial intermembrane space [Gallus gallus]; mitochondrion [Gallus gallus, Sus scrofa]
Source tissue: liver [Gallus gallus, Sus scrofa]; pancreas [Gallus gallus, Sus scrofa]
Cloning: cDNA clone isolated [Gallus gallus]
Application: medicine (enzyme is a target of the estrogen receptor, is involved in carcinogenesis, mental disorder, osteoporosis and cardiovascular disease) [Homo sapiens]

Carducci, C.; Birarelli, M.; Leuzzi, V.; Carducci, C.; Battini, R.; Cioni, G.; Antonozzi, I. Guanidinoacetate and creatine plus creatinine assessment in physiologic fluids: an effective diagnostic tool for the biochemical diagnosis of arginine:glycine amidinotransferase and guanidinoacetate methyltransferase deficiencies (2002), Clin. Chem., 48, 1772-1778.
Organisms: Homo sapiens
Protein: human
Natural substrates and products: L-arginine + glycine <=> L-ornithine + guanidinoacetate
Substrates and products: canavanine + ornithine <=> arginine + canaline
Source tissue: brain
Application: medicine (diagnostic tool for biochemical diagnosis of creatine metabolism disorders)

Lee, G.T.; Kim, W.J.; Cho, Y.D. Polyamine synthesis in plants. Purification and properties of amidinotransferase from soybean (Glycine max) axes (2002), Phytochemistry, 61, 781-789.
Organisms: Glycine max
Protein: soybean
Natural substrates and products: L-arginine + glycine <=> L-ornithine + guanidinoacetate (nitrogen metabolism, putrescine biosynthesis); L-ornithine + guanidinoacetate <=> L-arginine + glycine
Substrates and products: canavanine + ornithine <=> arginine + canaline
KM: 0.89 mM for glycine; 3.8 mM for arginine
Source tissue: seedling
Subunits: tetramer
Molecular weight: 240000 Da
pH optimum: 9.5
Temperature optimum: 37 °C

Verhoeven, N.M.; Schor, D.S.M.; Roos, B.; Battini, R.; Stockler-Ipsiroglu, S.; Salomons, G.S.; Jakobs, C. Diagnostic enzyme assay that uses stable-isotope-labeled substrates to detect L-arginine: glycine amidinotransferase deficiency (2003), Clin. Chem., 49, 803-805.
Organisms: Homo sapiens
Inhibitors (-): L-ornithine
Specific activity: in vitro assay for enzyme activity based on stable-isotope-labeled substrates L-(guanidino-15N2)arginine and U-(13C,15N)glycine
Source tissue: lymphoblast; lymphocyte
Variants: medicine (in vitro assay for enzyme activity in lymphocytes based on stable-isotope-labeled substrates L-(guanidino-15N2)arginine and U-(13C,15N)glycine)
Names used: AGAT